Organism: Escherichia coli (strain UTI89 / UPEC)

Sub-pathway: L-isoleucine from 2-oxobutanoate
Step 2 of 4: Ketol-acid reductoisomerase (NADP(+)), gene ilvC (UTI89_C4330), UniProt Q1R4G3, EC 1.1.1.86
  (2R)-2,3-dihydroxy-3-methylbutanoate + NADP(+) = (2S)-2-acetolactate + NADPH + H(+) [RHEA:22068]
  (2R,3R)-2,3-dihydroxy-3-methylpentanoate + NADP(+) = (S)-2-ethyl-2-hydroxy-3-oxobutanoate + NADPH + H(+) [RHEA:13493]
  Cofactors: Mg(2+)
  Function: Involved in the biosynthesis of branched-chain amino acids (BCAA). Catalyzes an alkyl-migration followed by a ketol-acid reduction of (S)-2-acetolactate (S2AL) to yield (R)-2,3-dihydroxy-isovalerate. In the isomerase reaction, S2AL is rearranged via a Mg-dependent methyl migration to produce 3-hydroxy-3-methyl-2-ketobutyrate (HMKB). In the reductase reaction, this 2-ketoacid undergoes a metal-dependent reduction by NADPH to yield (R)-2,3-dihydroxy-isovalerate.
  Evidence for the pathway: by sequence model
Step 3 of 4: Dihydroxy-acid dehydratase, gene ilvD (UTI89_C4327), UniProt Q1R4G6, EC 4.2.1.9
  (2R)-2,3-dihydroxy-3-methylbutanoate => 3-methyl-2-oxobutanoate + H2O [RHEA:24809]
  (2R,3R)-2,3-dihydroxy-3-methylpentanoate => (S)-3-methyl-2-oxopentanoate + H2O [RHEA:27694]
  Cofactors: [2Fe-2S] cluster, Mg(2+)
  Evidence for the pathway: by sequence model

Pathway: L-isoleucine biosynthesis (amino-acid biosynthesis) in Escherichia coli (strain UTI89 / UPEC).
